Pathway figure: Chaperone System in Breast Cancer: Roles and Therapeutic Prospects of the Molecular Chaperones Hsp27, Hsp60, Hsp70, and Hsp90
Paper: The Chaperone System in Breast Cancer: Roles and Therapeutic Prospects of the Molecular Chaperones Hsp27, Hsp60, Hsp70, and Hsp90. Giusi Alberti, et al. Int J Mol Sci. 2022 Jul;23(14):7792. PMC9324353, F2
Automatic matches of the figure's words to Homo sapiens gene names (unchecked): BCL2, CCT2, FADD, EGFR, MTOR, BAX, FAS, DAXX, CDK4

Caption: The CS in carcinogenesis. The chief components of the CS are the molecular chaperones, and the figure shows steps in carcinogenesis, e.g., in BC, in which they actively participate, favoring tumor growth, which makes them suitable targets for negative chaperonotherapy, namely eliminating/blocking/inhibiting the pathogenic chaperone. For instance, Hsp27 regulates apoptosis through interaction with Akt and the inhibition of caspases-3/9 activity, thereby leading to tumor cell survival. The T-complex protein 1 subunit beta (CCT2)-mediated AIB1 folding is involved in cancer development in pathways of cell growth, invasiveness, and survival. AIB1 promotes cancer development via hormone-dependent pathways, acting as a transcriptional coactivator for nuclear receptors in estrogen receptor (ER)-positive breast cancer. Moreover, several non-nuclear receptor transcription factors, e.g., HER-2, NF-kB and MMPs, are coactivated by AIB1. Hsp60 may function either as an anti-apoptotic factor promoting cancer cell survival, or as a pro-apoptotic factor that promotes cancer cell death. Hsp70 inhibits tumor-cell apoptosis by interfering with the formation of the apoptosome by preventing caspases-3/9 activation. Hsp70 also induces evasion from apoptosis, blocking PI3K/AKT signaling. Hsp90 is involved in cancer development in pathways of cell growth, invasiveness, and survival. The components of the PI3K/AKT/mTOR pathway are Hsp90 clients, and this chaperone thus plays a role in the regulation of autophagy with a tumor cell pro-survival function.
